Reaction: Unknown = tripeptide + H2O
Not balanced or not checked.

The same reaction in each source database:
- SABIO-RK: H2O + Casein = Unknown

Names: chymosin
EC numbers: 3.4.23.4 (chymosin)
Source identifiers: SABIO-RK 11721
MetaNetX MNXR130735
